Left side:
- D-allose 6-phosphate [D-allose 6-phosphate(2−)]: CHEBI:58328; formula C6H11O9P, charge -2; SMILES O=C[C@H](O)[C@H](O)[C@H](O)[C@H](O)COP(=O)([O-])[O-]
Right side:
- D-allulose 6-phosphate [D-psicose 6-phosphate(2−)]: CHEBI:61519; formula C6H11O9P, charge -2; SMILES O=C(CO)[C@H](O)[C@H](O)[C@H](O)COP(=O)([O-])[O-]
Reaction SMILES (left to right): [H]C(=O)[C@H](O)[C@H](O)[C@H](O)[C@H](O)COP(=O)([O-])[O-]>>O=C(CO)[C@H](O)[C@H](O)[C@H](O)COP(=O)([O-])[O-]
Status: approved, chemically balanced.

Enzymes curated in Swiss-Prot (1 proteins, 1 organisms):
- Escherichia coli (strain K12): rpiB, Ribose-5-phosphate isomerase B (P37351; experimental; PMID:18640127)

Literature: PMID:10559180, PMID:18640127

These participants make up RHEA:28430: D-allose 6-phosphate = D-allulose 6-phosphate
Gene Ontology function: GO:0008786 D-allose 6-phosphate isomerase activity
Cross-references: KEGG R09030; EcoCyc RXN0-303; MetaCyc RXN0-303
